# CRP regulon

Organism: Vibrio vulnificus MO6-24/O
Source: CollecTF

Activated targets (1):
- VVMO6_00860: site AGCGTTATCAATCTCA at NC_014965.1:957113-957128, DNAse footprinting, EMSA, In-vitro transcription, Luciferase reporter assay, Site directed mutagenesis, PMID 22361942

Regulator gene: Q7M7I9
